Loxl4 (MGI:MGI:1914823)
GO-CAM causal activity model. Organism: Mus musculus.

Annotated activities:
- Loxl4 has protein-lysine 6-oxidase activity [direct assay: PMID 11292829]
Other statements:
- Loxl4 (located in extracellular region) [sequence similarity: PMID 11292829]
- Loxl4 (part of signaling receptor complex) [sequence orthology: PMID 23382219]